Organism: Homo sapiens
Modification: phosphorylation

Substrates and sites (the sources may list a subunit or partner of the modifying enzyme):
[this protein]: Thr1037 [HPRD, KEA, SIGNOR; PMID 11986331, 12438317]

Enzyme: CAD
Protein name: Multifunctional protein CAD